# KRTAP2-4
Organism: Homo sapiens
Identifier: Q9BYR9
Protein name: Keratin-associated protein 2-4

Regulation collected from pathway and interaction resources:
AR (Androgen receptor) regulates transcription of KRTAP2-4 [HTRIdb; PMID 20610535]
E2F4 (Transcription factor E2F4) regulates transcription of KRTAP2-4 [HTRIdb; PMID 17531812]

Intercellular roles and location: intracellular